Triamterene Action Pathway (New) (SMP0126281, PW127870)

Organism: Homo sapiens
Category: Drug Action

Summary
Triamterene is a potassium-sparing diuretic used in the treatment of edema and in the management of hypertension. It can be found under the brand names Dyrenium and Maxzide. Triamterene (2,4,7-triamino-6-phenylpteridine) is a potassium-sparing diuretic that is used in the management of hypertension. It works by promoting the excretion of sodium ions and water while decreasing the potassium excretion in the distal part of the nephron in the kidneys by working on the lumenal side. Since it acts on the distal nephron where only a small fraction of sodium ion reabsorption occurs, triamterene is reported to have limited diuretic efficacy. Due to its effects on increased serum potassium levels, triamterene is associated with a risk of producing hyperkalemia. Triamterene inhibits the epithelial sodium channels (ENaC) located on the lumenal side in the late distal convoluted tubule and collecting tubule, which are transmembrane channels that normally promote sodium uptake and potassium secretion. In the late distal tubule to the collecting duct, sodium ions are actively reabsorbed via ENaC on the luminal membrane and are extruded out of the cell into the peritubular medium by a sodium-potassium exchange pump, the Na-K-ATPase, with water following passively. Triamterene exerts a diuretic effect on the distal renal tubule to inhibit the reabsorption of sodium ions in exchange for potassium and hydrogen ions and its natriuretic activity is limited by the amount of sodium reaching its site of action. Its action is antagonistic to that of adrenal mineralocorticoids, such as aldosterone, but it is not an inhibitor or antagonist of aldosterone. Triamterene maintains or increases sodium excretion, thereby increasing the excretion of water, and reducing the excess loss of potassium, hydrogen, and chloride ions by inhibiting the distal tubular exchange mechanism. Due to its diuretic effect, triamterene rapidly and reversibly reduces the lumen-negative transepithelial potential difference by almost completely abolishing Na+ conductance without altering K+ conductance. This reduces the driving force for potassium movement into the tubular lumen and thus decreases potassium excretion. Triamterene is similar in action to amiloride but, unlike amiloride, increases the urinary excretion of magnesium. Some side effects of using triamterene may include stomach pain, agitation, and cloudy urine.

Proteins
Amiloride-sensitive sodium channel subunit alpha (SCNN1A, P37088); Amiloride-sensitive sodium channel subunit beta (SCNN1B, P51168); Amiloride-sensitive sodium channel subunit delta (SCNN1D, P51172); Amiloride-sensitive sodium channel subunit gamma (SCNN1G, P51170); Potassium channel subfamily K member 1 (KCNK1, O00180); Urea transporter 2 (SLC14A2, Q15849); Chloride channel protein ClC-Ka (CLCNKA, P51800); Sodium/potassium-transporting ATPase subunit alpha-1 (ATP1A1, P05023); Sodium/potassium-transporting ATPase subunit alpha-2 (ATP1A2, P50993); Sodium/potassium-transporting ATPase subunit alpha-3 (ATP1A3, P13637); Sodium/potassium-transporting ATPase subunit alpha-4 (ATP1A4, Q13733); Sodium/potassium-transporting ATPase subunit beta-1 (ATP1B1, P05026); Sodium/potassium-transporting ATPase subunit beta-2 (ATP1B2, P14415); Sodium/potassium-transporting ATPase subunit beta-3 (ATP1B3, P54709); Sodium/potassium-transporting ATPase subunit gamma (FXYD2, P54710)

Compounds and other labels in the diagram
Chloride ion; Hydrogen carbonate; Potassium; Sodium; Triamterene; Water

References
PMID 29126136, PMID 8772124, PMID 6949485, PMID 14056525, PMID 8278374, PMID 8023962, PMID 9654208, PMID 7490094, PMID 7762608, PMID 9813171, PMID 7499195, PMID 16423824, PMID 19520916, PMID 12107247, PMID 8647271